Hck (MGI:MGI:96052)
Organism: Mus musculus
Type: Gene Ontology causal activity model

Annotated activities:
- Hck acts causally upstream of or within phagocytosis [mutant phenotype: PMID 8125254]
- Hck acts causally upstream of or within defense response to Gram-positive bacterium [genetic interaction: PMID 8125254]